RPL13: innate immunity interactions
Curated in InnateDB. Organism: Homo sapiens.

PLCG1 interacts with RPL13 (physical association). peptide array, PMID 17474147
ZNF317 interacts with RPL13 (physical association). anti tag coimmunoprecipitation, epithelial cell, embryonic kidney cell line, PMID 26186194